Candidate Homo sapiens genes, from OCR of the figure and alias matching: HDAC4, HDAC6, HDAC1, HDAC3

Caption: Pathways by which gut microbes attenuate the inflammatory response. Gut microorganisms inhibit butyric acid-mediated HDAC by synthesizing SCFAs, thereby reducing the transcriptional activity of the NF-κB pathway and decreasing the inflammatory response
Paper: Cyanidin-3-glucoside: targeting atherosclerosis through gut microbiota and anti-inflammation. Zihan Tang, et al. Front Nutr. 2025;12(NA). PMC12256495, F3
Pathway figure: Pathways by which gut microbes attenuate the inflammatory response
